Phosphatidylethanolamine biosynthesis in Mycobacterium tuberculosis (strain CDC 1551 / Oshkosh)

Class: Phospholipid metabolism

Sub-pathway: phosphatidylethanolamine from CDP-diacylglycerol
Step 2 of 2: Phosphatidylserine decarboxylase proenzyme, gene psd (MT0453), UniProt P9WHQ4, EC 4.1.1.65
  a 1,2-diacyl-sn-glycero-3-phospho-L-serine + H(+) = a 1,2-diacyl-sn-glycero-3-phosphoethanolamine + CO2 [RHEA:20828]
  Cofactors: pyruvate
  Location: Cell membrane; Peripheral membrane protein
  Evidence for the pathway: by sequence model
